Phosphotransferase system

Organism: Bacillus subtilis 168
Source: SubtiWiki functional category

Parent categories: Cellular processes > Transporters

Sub-categories: General PTS proteins; Sugar specific PTS proteins

Genes and their functions:
- ptsH (BSU_13900): PTS-dependent sugar transport and carbon catabolite repression
   product: histidine-containing phosphocarrier protein HPr of the PTS
   EC: 2.7.11.-
   modification: transient phosphorylation by Enzyme I of the PTS on His-15; regulatory phosphorylation on Ser-46 by hprK [PMID 2507315]; an extensive study on in vivo HPr phosphorylation can be found in Singh et al. (2008) [PMID 18757537]; weak phosphorylation on Ser-12 [PMID 17218307]; in vitro phosphorylated by prkC on Ser-12 [PMID 20389117]
- ptsI (BSU_13910): PTS-dependent sugar transport
   product: phosphotransferase system (PTS) enzyme I
   EC: 2.7.3.9
   reaction: L-histidyl-[protein] + phosphoenolpyruvate => N-phospho-L-histidyl-[protein] + pyruvate (according to UniProt); PEP-dependent autophosphorylation on His-189, transfer of the phosphoryl group to HPr]] (His-15)
   cofactors: Magnesium
   modification: transient autophosphorylation on His-189; in vivo also phosphorylated on Ser-34 or Ser-36 [PMID 17218307]
   localization: cytoplasm, even distribution [PMID 23475962]
- bglP (BSU_39270): beta-glucoside uptake and phosphorylation, control of licT activity
   product: beta-glucoside permease of the phosphotransferase system
   EC: 2.7.1.69
   localization: cell membrane [PMID 23475962]
- fruA (BSU_14400): fructose uptake and phosphorylation
   product: fructose-specific PTS, EIIABC
   EC: 2.7.1.69
   reaction: D-fructose + Nπ-phospho-L-histidyl-[protein] => D-fructose 1-phosphate + L-histidyl-[protein] (according to UniProt)
   localization: cell membrane (homogeneous) [PMID 16479537]
- gamP (BSU_02350): glucosamine uptake and phosphorylation
   product: glucosamine-specific PTS, EIICBA
   EC: 2.7.1.69
   reaction: protein EIIA Npi-phospho-L-histidine + protein EIIB => protein EIIA + protein EIIB Npi-phospho-L-histidine/cysteine (according to UniProt)
   localization: membrane [PMID 18763711]
- gmuA (BSU_05820): glucomannan uptake and phosphorylation
   product: glucomannan-specific lichenan-specific PTS, EIIA component
- gmuB (BSU_05810): glucomannan uptake and phosphorylation
   product: glucomannan-specific lichenan-specific PTS, EIIB component
   reaction: D-cellobiose + Nπ-phospho-L-histidyl-[protein] => 6-phospho-β-D-glucosyl-(1→4)-D-glucose + L-histidyl-[protein] (according to UniProt)
- gmuC (BSU_05830): glucomannan uptake and phosphorylation
   product: glucomannan-specific lichenan-specific PTS, EIIC component
   localization: cell membrane (according to UniProt)
- levD (BSU_27070): fructose uptake and phosphorylation
   product: fructose-specific PTS, EIIA component
   EC: 2.7.1.69
   localization: cytoplasm (according to Swiss-Prot)
- levE (BSU_27060): fructose uptake and phosphorylation, control of levR activity
   product: fructose-specific PTS, EII component
   EC: 2.7.1.69
   reaction: D-fructose + Nπ-phospho-L-histidyl-[protein] => D-fructose 1-phosphate + L-histidyl-[protein] (according to UniProt)
   localization: cytoplasm [PMID 2117666]
- levF (BSU_27050): fructose uptake and phosphorylation
   product: fructose-specific PTS, EIIC component
   localization: cell membrane (according to UniProt)
- levG (BSU_27040): fructose uptake and phosphorylation
   product: fructose-specific fructose-specific PTS, EIID component
   localization: cell membrane (according to UniProt)
- licA (BSU_38570): lichenan uptake and phosphorylation
   product: lichenan-specific PTS, EIIA component
   localization: cytoplasm (according to Swiss-Prot)
- licB (BSU_38590): lichenan uptake and phosphorylation, control of LicR activity
   product: lichenan-specific PTS, EIIB component
   EC: 2.7.1.69
   modification: phosphorylation on Ser-37 [PMID 17218307]
   localization: cytoplasm (according to Swiss-Prot)
- licC (BSU_38580): lichenan uptake and phosphorylation
   product: lichenan-specific lichenan-specific PTS, EIIC component
   localization: cell membrane (according to UniProt)
- malP (BSU_08200): maltose uptake and phosphorylation
   product: maltose-specific PTS, EIICB
   EC: 2.7.1.69
   reaction: D-maltose + Nπ-phospho-L-histidyl-[protein] => α-maltose 6'-phosphate + L-histidyl-[protein] (according to UniProt)
   localization: cell membrane (according to UniProt)
- manP (BSU_12010): mannose uptake and phosphorylation, control of manR activity
   product: mannose-specific PTS, EIIBCA
   reaction: transport  and concomitant phosphorylation of mannose; D-mannose + Nπ-phospho-L-histidyl-[protein] => D-mannose 6-phosphate + L-histidyl-[protein] (according to UniProt)
   modification: phosphorylation on Ser-365 [PMID 17218307]
   localization: cell membrane (according to UniProt)
- mtlA (BSU_03981): mannitol uptake and phosphorylation, control of mtlR activity
   product: mannitol-specific PTS, EIICB
   EC: 2.7.1.69
   reaction: D-mannitol + Nπ-phospho-L-histidyl-[protein] => D-mannitol 1-phosphate + L-histidyl-[protein] (according to UniProt)
   modification: phosphorylation on Ser-559 [PMID 17218307]
   localization: cell membrane (according to UniProt)
- mtlF (BSU_03982): mannitol uptake and phosphorylation
   product: mannitol-specific PTS, EIIA
- murP (BSU_01680): N-acetyl muramic acid uptake and phosphorylation
   product: N-acetyl muramic acid PTS permease, EIIBC component
   EC: 2.7.1.69
   reaction: transport and concomitant phosphorylation of N-acetyl muramic acid
- nagP (BSU_07700): N-acetylglucosamine uptake and phosphorylation
   product: N-acetylglucosamine-specific PTS, EIICB
   EC: 2.7.1.69
   localization: cell membrane [PMID 18763711]
- ptsA (BSU_22230): uptake and phosphorylation of maltose, N-acetylglucosamine, sucrose, and trehalose
   product: PTS EIIA component
- ptsG (BSU_13890): glucose transport and phosphorylation, control of glcT activity
   product: glucose permease, trigger enzyme
   EC: 2.7.1.69
   reaction: transport and phosphorylation of glucose, receives a phosphate from HPr]] at the IIA domain (His-620), the phosphate group is then transferred to the IIB domain (Cys-461) an finally to the incoming glucose. In the absence of glucose, PtsG phosphorylates and thereby inactivates the transcriptional antiterminator glcT.; D-glucose + Nπ-phospho-L-histidyl-[protein] => D-glucose-6-P + L-histidyl-[protein] (according to UniProt)
   modification: transient  phosphorylation (HPr]]-dependent) on His-620, then internal phosphotransfer from His-620 to Cys-461
   localization: membrane protein [PMID 18763711]
- sacP (BSU_38050): sucrose uptake and phosphorylation, control of sacT activity
   product: sucrose-specific PTS permease, EIIBC component
   EC: 2.7.1.69
   localization: cell membrane (according to UniProt)
- sacX (BSU_38410): sucrose uptake and phosphorylation, control of sacY activity
   product: sucrose-specific PTS permease, EIIBC component
   EC: 2.7.1.69
   localization: cell membrane (according to UniProt)
- treP (BSU_07800): trehalose uptake and phosphorylation
   product: trehalose-specific PTS permease, EIIBC component
   EC: 2.7.1.69
   reaction: α,α-trehalose + Nπ-phospho-L-histidyl-[protein] => α,α-trehalose 6-phosphate + L-histidyl-[protein] (according to UniProt)
   localization: cell membrane (according to UniProt)
- ywbA (BSU_38390): unknown
   localization: cell membrane (according to UniProt)
- yyzE (BSU_40120): unknown
